MNXR133339: aldose 1-dehydrogenase (NAD(+))

Reaction: NADH (MNXM10) + D-glucono-1,5-lactone (MNXM1369177) + H(+) (MNXM1) = D-allose (MNXM732104) + NAD(+) (MNXM8)
Mass and charge balanced.
Compounds:
- NADH (MNXM10; chebi:57945), C21H27N7O14P2, charge -2, SMILES NC(=O)C1=CN([C@@H]2O[C@H](COP(=O)([O-])OP(=O)([O-])OC[C@H]3O[C@@H](N4C=NC5=C4N=CN=C5N)[C@H](O)[C@@H]3O)[C@@H](O)[C@H]2O)C=CC1
- D-glucono-1,5-lactone (MNXM1369177; chebi:16217), C6H10O6, charge 0, SMILES O=C1O[C@H](CO)[C@@H](O)[C@H](O)[C@H]1O
- H(+) (MNXM1; mnx:PROTON), H, charge 1, SMILES [H+]
- D-allose (MNXM732104; chebi:40822), C6H12O6, charge 0, SMILES O=C[C@H](O)[C@H](O)[C@H](O)[C@H](O)CO
- NAD(+) (MNXM8; chebi:57540), C21H26N7O14P2, charge -1, SMILES NC(=O)C1=CC=C[N+]([C@@H]2O[C@H](COP(=O)([O-])OP(=O)([O-])OC[C@H]3O[C@@H](N4C=NC5=C4N=CN=C5N)[C@H](O)[C@@H]3O)[C@@H](O)[C@H]2O)=C1
EC numbers: 1.1.1.121 (aldose 1-dehydrogenase (NAD(+)))

The same reaction in each source database:
- SABIO-RK 7270: NAD+ + D-Allose = NADH + H+ + D-Aldonolactone
